Reaction: geranylgeranyl- diphosphate diphosphate-lyase (neoverrucosan-5beta-ol-forming)
KEGG reaction R13100

## Equation
Geranylgeranyl diphosphate + H2O <=> Neoverrucosan-5beta-ol + Diphosphate

## Compounds
  H2O (C00001, H2O)
  Diphosphate (C00013, H4P2O7)
  Geranylgeranyl diphosphate (C00353, C20H36O7P2)
  Neoverrucosan-5beta-ol (C22613)

## Enzymes
  neoverrucosan-5beta-ol synthase (EC 4.2.3.207)
